Avelumab First-Line Maintenance Treatment in Advanced Bladder Cancer: Practical Implementation Steps for Infusion Nurses
Avelumab First-Line Maintenance Treatment in Advanced Bladder Cancer: Practical Implementation Steps for Infusion Nurses. Laura S. Wood, et al. J Infus Nurs. 2022 May;45(3):142-153. PMC9071022, F1

Avelumab mechanism of action. A, Chemotherapy can have potentially immunogenic effects, in addition to its direct cytotoxicity. B, Avelumab is an anti-PD-L1 monoclonal antibody that binds PD-L1 on tumor cells and prevents PD-L1 from binding PD-1 receptors on activated T cells. Blockade of this PD-1/PD-L1 immune checkpoint pathway prevents T-cell inactivation and restores active antitumor T-cell responses. Avelumab binding to PD-L1 on tumors may also activate natural killer cells to mount anticancer effects via antibody-dependent cell-mediated cytotoxicity. Abbreviations: APC, antigen-presenting cell; CD8, cluster of differentiation 8; FcγR, Fc-gamma receptor; MDSC, myeloid-derived suppressor cell; NK, natural killer; PD-1, programmed cell death receptor 1; PD-L1, programmed cell death ligand 1. Copyright © 2021 Grivas et al, reprinted with permission.

Candidate Homo sapiens genes, from OCR of the figure and alias matching: PDCD1, RPL17, CD8A, CD8B, CD274
